Uba52 (MGI:MGI:98887)
Organism: Mus musculus
Type: Gene Ontology causal activity model

Other statements:
- Uba52 (located in intracellular anatomical structure (part of stria vascularis)) [direct assay: PMID 18448257]